Recon3D: Phosphatidylinositol phosphate metabolism
Organism: Homo sapiens
60 reactions and 40 genes.

1. Glcn-Acylpi Mannosyltransferase, Endoplasmic Reticulum (GPIMTer_L), EC 1.1.1.44
   0.1 Dolichyl Phosphate D-Mannose, Human Liver Homolog + Glucosaminyl-Acylphosphatidylinositol → H+ + 0.1 Dolichyl Phosphate + Mannosyl-Glucosaminyl-Acylphosphatidylinositiol (H2)  (endoplasmic reticulum)
   Genes: PIGM and PIGX
   Evidence: PMID 11226175, 15635094

2. H2 Phosphoethanolaminyl Transferase, Endoplasmic Reticulum (H2ETer), EC 3.5.4.16
   Mannosyl-Glucosaminyl-Acylphosphatidylinositiol (H2) + Phosphatidylethanolamine → Diglyceride + Phosphoethanolaminyl-Mannosyl-Glucosylaminyl-Acylphosphatidylinositol (H5)  (endoplasmic reticulum)
   Genes: PIGN or PIGN
   Evidence: PMID 10574991

3. H5 Mannosyltransferase, Endoplasmic Reticulum (H5MTer_L)
   0.1 Dolichyl Phosphate D-Mannose, Human Liver Homolog + Phosphoethanolaminyl-Mannosyl-Glucosylaminyl-Acylphosphatidylinositol (H5) → H+ + (Mannosyl),(Phosphoethanolaminyl)-Mannosyl-Glucosylaminyl-Acylphosphatidylinositol (B) + 0.1 Dolichyl Phosphate  (endoplasmic reticulum)
   Genes: PIGV
   Evidence: PMID 15623507

4. B Mannosyltransferase, Endoplasmic Reticulum (BMTer_L), EC 1.3.1.24
   0.1 Dolichyl Phosphate D-Mannose, Human Liver Homolog + (Mannosyl),(Phosphoethanolaminyl)-Mannosyl-Glucosylaminyl-Acylphosphatidylinositol (B) → H+ + 0.1 Dolichyl Phosphate + (Dimannosyl),(Phosphoethanolaminyl)-Mannosyl-Glucosylaminyl-Acylphosphatidylinositol (H6)  (endoplasmic reticulum)
   Genes: PIGB
   Evidence: PMID 8861954

5. H6 Phosphoethanolaminyl Transferase, Endoplasmic Reticulum (H6ET3er)
   (Dimannosyl),(Phosphoethanolaminyl)-Mannosyl-Glucosylaminyl-Acylphosphatidylinositol (H6) + Phosphatidylethanolamine → Diglyceride + (Phosphoethanolaminyl-Dimannosyl),(Phosphoethanolaminyl)-Mannosyl-Glucosaminyl-Acylphosphatidylinositol (H7)  (endoplasmic reticulum)
   Genes: (PIGO and PIGF) or (PIGO and PIGF) or (PIGF and PIGO) or (PIGO and PIGF)
   Evidence: PMID 10781593, 8463218

6. H7 Phosphoethanolaminyl Transferase, Endoplasmic Reticulum (H7ET2er)
   Phosphatidylethanolamine + (Phosphoethanolaminyl-Dimannosyl),(Phosphoethanolaminyl)-Mannosyl-Glucosaminyl-Acylphosphatidylinositol (H7) → Diglyceride + Gpi Heparan Sulfate  (endoplasmic reticulum)
   Genes: (PIGF and PIGG) or (PIGF and PIGG)
   Evidence: PMID 15632136

7. H8 Mannosyltransferase, Endoplasmic Reticulum (H8MTer_L)
   0.1 Dolichyl Phosphate D-Mannose, Human Liver Homolog + Gpi Heparan Sulfate → H+ + 0.1 Dolichyl Phosphate + Mannosyl-3-(Phosphoethanolaminyl-Mannosyl)-Glucosaminyl-Acylphosphatidylinositol (M4A)  (endoplasmic reticulum)
   Genes: PIGZ
   Evidence: PMID 15208306

8. H8 Mannosyltransferase, Endoplasmic Reticulum (H8MTer_U)
   0.1 Dolichyl Phosphate D-Mannose, Human Liver Homolog + Gpi Heparan Sulfate → H+ + 0.1 Dolichyl Phosphate + (R)-3-Hydroxytetradecanoyl-ACP  (endoplasmic reticulum)
   Genes: PIGZ
   Evidence: PMID 15208306

9. H8 Transamidase, Endoplasmic Reticulum (H8TAer)
   Gpi Heparan Sulfate + Glycophosphatidylinositol (Gpi)-Anchored Protein Precursor → Glycophosphatidylinositol (Gpi) Signal Sequence (C-Terminal Peptide) + {[(Prot-PE-Man),(PE)-Man],[PE]}-Man-GlcN-AcylPI  (endoplasmic reticulum)
   Genes: PIGK and GPAA1 and PIGU and PIGS and PIGT
   Evidence: PMID 10727241, 11483512, 12802054, 15632136, 9356492, 9468317
   Note: EC 2.6.-.- NCD

10. Glycophosphatidylinositol (Gpi) Deacylase, Endoplasmic Reticulum (GPIDAer)
   H2O + {[(Prot-PE-Man),(PE)-Man],[PE]}-Man-GlcN-AcylPI → H+ + Deacylated-Glycophosphatidylinositol (Gpi)-Anchored Protein + Hexadecanoate (N-C16:0)  (endoplasmic reticulum)
   Genes: PGAP1
   Evidence: PMID 14734546

11. H7 Mannosyltransferase, Endoplasmic Reticulum (H7MTer_L)
   0.1 Dolichyl Phosphate D-Mannose, Human Liver Homolog + (Phosphoethanolaminyl-Dimannosyl),(Phosphoethanolaminyl)-Mannosyl-Glucosaminyl-Acylphosphatidylinositol (H7) → H+ + 0.1 Dolichyl Phosphate + ({[(Mannosyl),(Phosphoethanolaminyl)]-Dimannosyl},{Phosphoethanolaminyl})-Mannosyl-Glucosaminyl-Acylphosphatidylinositol (M4B) (Mem2Emgacpail Heparan Sulfate)  (endoplasmic reticulum)
   Genes: PIGZ
   Evidence: PMID 15208306

12. M4B Phosphoethanolaminyl Transferase, Endoplasmic Reticulum (M4BET2er)
   Phosphatidylethanolamine + ({[(Mannosyl),(Phosphoethanolaminyl)]-Dimannosyl},{Phosphoethanolaminyl})-Mannosyl-Glucosaminyl-Acylphosphatidylinositol (M4B) (Mem2Emgacpail Heparan Sulfate) → Diglyceride + Mannosyl-3-(Phosphoethanolaminyl-Mannosyl)-Glucosaminyl-Acylphosphatidylinositol (M4A))  (endoplasmic reticulum)
   Genes: (PIGF and PIGG) or (PIGF and PIGG)
   Evidence: PMID 15208306, 15632136

13. M4A Transamidase, Endoplasmic Reticulum (M4ATAer), EC 1.4.3.14
   Glycophosphatidylinositol (Gpi)-Anchored Protein Precursor + Mannosyl-3-(Phosphoethanolaminyl-Mannosyl)-Glucosaminyl-Acylphosphatidylinositol (M4A)) → Glycophosphatidylinositol (Gpi) Signal Sequence (C-Terminal Peptide) + Mannosyl-3-(Phosphoethanolaminyl-Mannosyl)-Glucosaminyl-Acylphosphatidylinositol-Protein (M4A)  (endoplasmic reticulum)
   Genes: PIGK and GPAA1 and PIGU and PIGS
   Evidence: PMID 10727241, 11483512, 12802054, 15208306, 9356492, 9468317
   Note: EC 2.6.-.- NCD

14. M4B Transamidase, Endoplasmic Reticulum (M4BTAer)
   ({[(Mannosyl),(Phosphoethanolaminyl)]-Dimannosyl},{Phosphoethanolaminyl})-Mannosyl-Glucosaminyl-Acylphosphatidylinositol (M4B) (Mem2Emgacpail Heparan Sulfate) + Glycophosphatidylinositol (Gpi)-Anchored Protein Precursor → Glycophosphatidylinositol (Gpi) Signal Sequence (C-Terminal Peptide) + ({[(mannosyl),(phosphoethanolaminyl)]-dimannosyl},{phosphoethanolaminyl})-mannosyl-glucosaminyl-acylphosphatidylinositol-Protein (M4B)  (endoplasmic reticulum)
   Genes: PIGK and PIGU and GPAA1 and PIGS and PIGT
   Evidence: PMID 10727241, 11483512, 12802054, 15208306, 9356492, 9468317
   Note: EC 2.6.-.- NCD

15. H7 Mannosyltransferase, Endoplasmic Reticulum (H7MTer_U)
   0.1 Dolichyl Phosphate D-Mannose, Human Uterine Homolog + (Phosphoethanolaminyl-Dimannosyl),(Phosphoethanolaminyl)-Mannosyl-Glucosaminyl-Acylphosphatidylinositol (H7) → H+ + 0.1 Dolichyl Phosphate + ({[(Mannosyl),(Phosphoethanolaminyl)]-Dimannosyl},{Phosphoethanolaminyl})-Mannosyl-Glucosaminyl-Acylphosphatidylinositol (M4B) (Mem2Emgacpail Heparan Sulfate)  (endoplasmic reticulum)
   Genes: PIGZ
   Evidence: PMID 15208306

16. H7' Transamidase, Endoplasmic Reticulum (H7_TAer)
   (Phosphoethanolaminyl-Dimannosyl),(Phosphoethanolaminyl)-Mannosyl-Glucosaminyl-Acylphosphatidylinositol (H7) + Glycophosphatidylinositol (Gpi)-Anchored Protein Precursor → Glycophosphatidylinositol (Gpi) Signal Sequence (C-Terminal Peptide) + (Phosphoethanolaminyl-Dimannosyl),(Phosphoethanolaminyl)-Mannosyl-Glucosaminyl-Acylphosphatidylinositol  (endoplasmic reticulum)
   Genes: PIGK and GPAA1 and PIGU and PIGS and PIGT
   Evidence: PMID 10727241, 11483512, 12802054, 15632136, 9356492, 9468317
   Note: EC 2.6.-.- NCD

17. Glycophosphatidylinositol (Gpi) Deacylase, Endoplasmic Reticulum (GPIDA2er), EC 6.3.5.2
   H2O + (Phosphoethanolaminyl-Dimannosyl),(Phosphoethanolaminyl)-Mannosyl-Glucosaminyl-Acylphosphatidylinositol → H+ + Deacylated-(Phosphoethanolaminyl-Dimannosyl),(Phosphoethanolaminyl)-Mannosyl-Glucosaminyl-Acylphosphatidylinositol + Hexadecanoate (N-C16:0)  (endoplasmic reticulum)
   Genes: PGAP1
   Evidence: PMID 14734546

18. H6 Mannosyltransferase, Endoplasmic Reticulum (H6MTer_L)
   0.1 Dolichyl Phosphate D-Mannose, Human Liver Homolog + (Dimannosyl),(Phosphoethanolaminyl)-Mannosyl-Glucosylaminyl-Acylphosphatidylinositol (H6) → H+ + 0.1 Dolichyl Phosphate + (Trimannosyl),(Phosphoethanolaminyl)-Mannosyl-Glucosaminyl-Acylphosphatidylinositol (M4C)  (endoplasmic reticulum)
   Genes: PIGZ
   Evidence: PMID 15208306

19. M4C Phosphoethanolaminyl Transferase, Endoplasmic Reticulum (M4CET3er)
   Phosphatidylethanolamine + (Trimannosyl),(Phosphoethanolaminyl)-Mannosyl-Glucosaminyl-Acylphosphatidylinositol (M4C) → Diglyceride + ({[(Mannosyl),(Phosphoethanolaminyl)]-Dimannosyl},{Phosphoethanolaminyl})-Mannosyl-Glucosaminyl-Acylphosphatidylinositol (M4B) (Mem2Emgacpail Heparan Sulfate)  (endoplasmic reticulum)
   Genes: (PIGO and PIGF) or (PIGF and PIGO) or (PIGO and PIGF) or (PIGO and PIGF)
   Evidence: PMID 15208306, 15632136

20. H6 Mannosyltransferase, Endoplasmic Reticulum (H6MTer_U)
   (Dimannosyl),(Phosphoethanolaminyl)-Mannosyl-Glucosylaminyl-Acylphosphatidylinositol (H6) + 0.1 Dolichyl Phosphate D-Mannose, Human Uterine Homolog → H+ + 0.1 Dolichyl Phosphate + (Trimannosyl),(Phosphoethanolaminyl)-Mannosyl-Glucosaminyl-Acylphosphatidylinositol (M4C)  (endoplasmic reticulum)
   Genes: PIGZ
   Evidence: PMID 15208306

21. B Mannosyltransferase, Endoplasmic Reticulum (BMTer_U)
   (Mannosyl),(Phosphoethanolaminyl)-Mannosyl-Glucosylaminyl-Acylphosphatidylinositol (B) + 0.1 Dolichyl Phosphate D-Mannose, Human Uterine Homolog → H+ + (Dimannosyl),(Phosphoethanolaminyl)-Mannosyl-Glucosylaminyl-Acylphosphatidylinositol (H6) + 0.1 Dolichyl Phosphate  (endoplasmic reticulum)
   Genes: PIGB
   Evidence: PMID 8861954

22. H5 Mannosyltransferase, Endoplasmic Reticulum (H5MTer_U)
   0.1 Dolichyl Phosphate D-Mannose, Human Uterine Homolog + Phosphoethanolaminyl-Mannosyl-Glucosylaminyl-Acylphosphatidylinositol (H5) → H+ + (Mannosyl),(Phosphoethanolaminyl)-Mannosyl-Glucosylaminyl-Acylphosphatidylinositol (B) + 0.1 Dolichyl Phosphate  (endoplasmic reticulum)
   Genes: PIGV
   Evidence: PMID 15623507

23. H2 Mannosyltransferase, Endoplasmic Reticulum (H2MTer_L)
   0.1 Dolichyl Phosphate D-Mannose, Human Liver Homolog + Mannosyl-Glucosaminyl-Acylphosphatidylinositiol (H2) → H+ + 0.1 Dolichyl Phosphate + Dimannosyl-Glucosaminyl-Acylphosphatidylinositol (H3)  (endoplasmic reticulum)
   Genes: PIGV
   Evidence: PMID 15623507

24. H3 Phosphoethanolaminyl Transferase, Endoplasmic Reticulum (H3ETer)
   Phosphatidylethanolamine + Dimannosyl-Glucosaminyl-Acylphosphatidylinositol (H3) → (Mannosyl),(Phosphoethanolaminyl)-Mannosyl-Glucosylaminyl-Acylphosphatidylinositol (B) + Diglyceride  (endoplasmic reticulum)
   Genes: PIGN or PIGN
   Evidence: PMID 10574991

25. H3 Mannosyltransferase, Endoplasmic Reticulum (H3MTer_L)
   0.1 Dolichyl Phosphate D-Mannose, Human Liver Homolog + Dimannosyl-Glucosaminyl-Acylphosphatidylinositol (H3) → H+ + 0.1 Dolichyl Phosphate + Trimannosyl-Glucosaminyl-Acylphosphatidylinositol (H4)  (endoplasmic reticulum)
   Genes: PIGB
   Evidence: PMID 8861954

26. H4 Phosphoethanolaminyl Transferase, Endoplasmic Reticulum (H4ET3er)
   Phosphatidylethanolamine + Trimannosyl-Glucosaminyl-Acylphosphatidylinositol (H4) → Diglyceride + Phosphoethanolaminyl-Trimannosyl-Glucosaminyl-Acylphosphatidylinositol (H6)  (endoplasmic reticulum)
   Genes: (PIGO and PIGF) or (PIGO and PIGF) or (PIGF and PIGO) or (PIGO and PIGF)
   Evidence: PMID 10781593, 8463218

27. H6' Phosphoethanolaminyl Transferase, Endoplasmic Reticulum (H6_ET2er)
   Phosphatidylethanolamine + Phosphoethanolaminyl-Trimannosyl-Glucosaminyl-Acylphosphatidylinositol (H6) → Diglyceride + (Phosphoethanolaminyl-Mannosyl),(Phosphoethanolaminyl)-Dimannosyl-Glucosaminyl-Acylphosphatidylinositol (H7)  (endoplasmic reticulum)
   Genes: (PIGF and PIGG) or (PIGF and PIGG)
   Evidence: PMID 15632136

28. H7' Phosphoethanolaminyl Transferase, Endoplasmic Reticulum (H7_ETer)
   Phosphatidylethanolamine + (Phosphoethanolaminyl-Mannosyl),(Phosphoethanolaminyl)-Dimannosyl-Glucosaminyl-Acylphosphatidylinositol (H7) → Diglyceride + Gpi Heparan Sulfate  (endoplasmic reticulum)
   Genes: PIGN or PIGN
   Evidence: PMID 10574991

29. H6' Phosphoethanolaminyl Transferase, Endoplasmic Reticulum (H6_ETer)
   Phosphatidylethanolamine + Phosphoethanolaminyl-Trimannosyl-Glucosaminyl-Acylphosphatidylinositol (H6) → Diglyceride + (Phosphoethanolaminyl-Dimannosyl),(Phosphoethanolaminyl)-Mannosyl-Glucosaminyl-Acylphosphatidylinositol (H7)  (endoplasmic reticulum)
   Genes: PIGN or PIGN
   Evidence: PMID 10574991

30. H4 Phosphoethanolaminyl Transferase, Endoplasmic Reticulum (H4ETer)
   Phosphatidylethanolamine + Trimannosyl-Glucosaminyl-Acylphosphatidylinositol (H4) → (Dimannosyl),(Phosphoethanolaminyl)-Mannosyl-Glucosylaminyl-Acylphosphatidylinositol (H6) + Diglyceride  (endoplasmic reticulum)
   Genes: PIGN or PIGN
   Evidence: PMID 10574991

31. H3 Mannosyltransferase, Endoplasmic Reticulum (H3MTer_U)
   0.1 Dolichyl Phosphate D-Mannose, Human Uterine Homolog + Dimannosyl-Glucosaminyl-Acylphosphatidylinositol (H3) → H+ + 0.1 Dolichyl Phosphate + Trimannosyl-Glucosaminyl-Acylphosphatidylinositol (H4)  (endoplasmic reticulum)
   Genes: PIGB
   Evidence: PMID 8861954

32. H2 Mannosyltransferase, Endoplasmic Reticulum (H2MTer_U), EC 4.6.1.2
   0.1 Dolichyl Phosphate D-Mannose, Human Uterine Homolog + Mannosyl-Glucosaminyl-Acylphosphatidylinositiol (H2) → H+ + 0.1 Dolichyl Phosphate + Dimannosyl-Glucosaminyl-Acylphosphatidylinositol (H3)  (endoplasmic reticulum)
   Genes: PIGV
   Evidence: PMID 15623507

33. Glcn-Acylpi Mannosyltransferase, Endoplasmic Reticulum (GPIMTer_U), EC 1.1.1.44
   0.1 Dolichyl Phosphate D-Mannose, Human Uterine Homolog + Glucosaminyl-Acylphosphatidylinositol → H+ + 0.1 Dolichyl Phosphate + Mannosyl-Glucosaminyl-Acylphosphatidylinositiol (H2)  (endoplasmic reticulum)
   Genes: PIGM and PIGX
   Evidence: PMID 11226175, 15635094

34. 1-Phosphatidylinositol-4-Phosphate 5-Kinase (RE1441G), EC 2.7.1.68
   ATP + 1-Phosphatidyl-1D-Myo-Inositol → H+ + ADP + 1-Phosphatidyl-1D-Myo-Inositol 5-Phosphate  (Golgi apparatus)
   Genes: PIP5K1B or PIP5K1C or PIP5K1A
   Evidence: PMID 10231032, 10358929, 11493657, 9211928

35. 1-Phosphatidylinositol 4-Kinase (RE2972G), EC 2.7.1.67
   ATP + 1-Phosphatidyl-1D-Myo-Inositol 5-Phosphate → H+ + ADP + Phosphatidylinositol 4,5-Bisphosphate  (Golgi apparatus)
   Genes: PI4KA or PI4KB
   Evidence: PMID 10358929, 11493657, 7961848, 9211928

36. Phosphatidylinositol 3-Kinase (RE2973G), EC 2.7.1.137
   ATP + 1-Phosphatidyl-1D-Myo-Inositol 5-Phosphate → H+ + ADP + 1-Phosphatidyl-1D-Myo-Inositol 3,5-Bisphosphate  (Golgi apparatus)
   Genes: PIK3C2A or PIK3C2B or PIK3C2G
   Evidence: PMID 10358929, 11493657, 9043658, 9211928

37. 1-Phosphatidylinositol-4-Phosphate 5-Kinase (RE1957G), EC 2.7.1.68
   ATP + 1-Phosphatidyl-1D-Myo-Inositol 3,5-Bisphosphate → H+ + ADP + 1-Phosphatidyl-1D-Myo-Inositol 3,4,5-Trisphosphate  (Golgi apparatus)
   Genes: PIP5K1B or PIP5K1C or PIP5K1A
   Evidence: PMID 10231032, 10358929, 11493657, 9211928

38. Phosphatidylinositol-3,4-Bisphosphate 4-Phosphatase (RE1447N), EC 3.1.3.66
   H2O + Phosphatidylinositol 4,5-Bisphosphate ⇌ Orthophosphate + 1-Phosphatidyl-1D-Myo-Inositol 5-Phosphate  (nucleus)
   Evidence: PMID 11756679, 7556092, 7567999, 9295334, 9356448

39. Phosphatidylinositol-3,4,5-Trisphosphate 3-Phosphatase (RE1448N), EC 3.1.3.67
   H2O + 1-Phosphatidyl-1D-Myo-Inositol 5-Phosphate ⇌ 1-Phosphatidyl-1D-Myo-Inositol + Orthophosphate  (nucleus)
   Evidence: PMID 7556092, 9367831

40. Phosphatidylinositol-3,4-Bisphosphate 4-Phosphatase (RE3272N), EC 3.1.3.66
   H2O + 1-Phosphatidyl-1D-Myo-Inositol 4-Phosphate ⇌ 1-Phosphatidyl-1D-Myo-Inositol + Orthophosphate  (nucleus)
   Evidence: PMID 7556092

41. Phosphatidylinositol 3-Kinase (RE2973N), EC 2.7.1.137
   ATP + 1-Phosphatidyl-1D-Myo-Inositol 5-Phosphate → H+ + ADP + 1-Phosphatidyl-1D-Myo-Inositol 3,5-Bisphosphate  (nucleus)
   Genes: PIK3C2A or PIK3C2B or PIK3C2G
   Evidence: PMID 10358929, 11493657, 9043658, 9211928

42. 1-Phosphatidylinositol-4-Phosphate 5-Kinase (RE2974G), EC 2.7.1.68
   ATP + 1-Phosphatidyl-1D-Myo-Inositol 3-Phosphate → H+ + ADP + 1-Phosphatidyl-1D-Myo-Inositol 3,5-Bisphosphate  (Golgi apparatus)
   Genes: PIP5K1B or PIP5K1C or PIP5K1A
   Evidence: PMID 10231032, 10358929, 11493657, 9211928

43. 1-Phosphatidylinositol-4-Phosphate 5-Kinase (RE2974N), EC 2.7.1.68
   ATP + 1-Phosphatidyl-1D-Myo-Inositol 3-Phosphate → H+ + ADP + 1-Phosphatidyl-1D-Myo-Inositol 3,5-Bisphosphate  (nucleus)
   Evidence: PMID 10231032, 10358929, 11493657, 9211928

44. 1-Phosphatidylinositol-4-Phosphate 5-Kinase (RE2974R), EC 2.7.1.68
   ATP + 1-Phosphatidyl-1D-Myo-Inositol 3-Phosphate → ADP + H+ + 1-Phosphatidyl-1D-Myo-Inositol 3,5-Bisphosphate  (endoplasmic reticulum)
   Genes: PIP4K2A or PIP4K2B or PIP4K2C
   Evidence: PMID 10231032, 10358929, 11493657, 9211928

45. 1-Phosphatidylinositol-4-Phosphate 5-Kinase (RE1957R), EC 2.7.1.68
   ATP + 1-Phosphatidyl-1D-Myo-Inositol 3,5-Bisphosphate → ADP + H+ + 1-Phosphatidyl-1D-Myo-Inositol 3,4,5-Trisphosphate  (endoplasmic reticulum)
   Genes: PIP4K2A or PIP4K2B or PIP4K2C
   Evidence: PMID 10231032, 10358929, 11493657, 9211928
   Note: IT - fixed proton

46. Phosphatidylinositol-3,4,5-Trisphosphate 3-Phosphatase (RE3268R), EC 3.1.3.67
   H2O + 1-Phosphatidyl-1D-Myo-Inositol 3,4,5-Trisphosphate ⇌ Orthophosphate + 1-Phosphatidyl-1D-Myo-Inositol 3,5-Bisphosphate  (endoplasmic reticulum)
   Genes: TPTE2
   Evidence: PMID 7556092
   Note: IT - fixed proton

47. Phosphatidylinositol-3,4,5-Trisphosphate 3-Phosphatase (RE3268C), EC 3.1.3.67
   H2O + 1-Phosphatidyl-1D-Myo-Inositol 3,4,5-Trisphosphate → Orthophosphate + 1D-Myo-Inositol 3,4-Bisphosphate  (cytosol)
   Evidence: PMID 7556092

48. Phosphatidylinositol-3,4-Bisphosphate 4-Phosphatase (RE3269C), EC 3.1.3.66
   H2O + 1-Phosphatidyl-1D-Myo-Inositol 3,5-Bisphosphate ⇌ Orthophosphate + 1-Phosphatidyl-1D-Myo-Inositol 5-Phosphate  (cytosol)
   Genes: MTMR3 or MTMR3 or MTMR3 or MTMR2
   Evidence: PMID 7556092
   Note: Recin 1 had irreversible version - PI35P3P - GPR from PI35P3P was added - May 2011 IT

49. RE3270C
   H2O + 1-Phosphatidyl-1D-Myo-Inositol 3-Phosphate ⇌ Orthophosphate + 1-Phosphatidyl-1D-Myo-Inositol  (cytosol)
   Evidence: PMID 7556092
   Note: IT - fixed proton

50. Phosphatidylinositol N-Acetylglucosaminyltransferase (PIACGT), EC 2.4.1.198
   1-Phosphatidyl-1D-Myo-Inositol + Uridine-5'-Diphosphate-N-Acetyl-Alpha-D-Glucosamine → H+ + Uridine Diphosphate + 6-(N-Acetyl-Alpha-D-Glucosaminyl)-1-Phosphatidyl-1D-Myo-Inositol  (cytosol)
   Genes: (PIGC and PIGP and PIGH and PIGA and PIGQ and DPM2) or (PIGC and PIGP and PIGH and PIGQ and PIGA and DPM2) or (PIGP and PIGQ and PIGA and PIGH and PIGC and DPM2) or (PIGP and PIGA and PIGH and PIGQ and DPM2 and PIGC) or (PIGP and PIGQ and PIGA and PIGH and PIGC and DPM2) or (PIGC and PIGP and PIGQ and PIGA and PIGH and DPM2) or (PIGP and PIGQ and PIGA and PIGH and PIGC and DPM2) or (PIGP and PIGQ and PIGA and PIGH and DPM2 and PIGC) or (PIGP and PIGQ and PIGA and PIGH and PIGC and DPM2) or (PIGP and PIGA and PIGH and PIGQ and PIGC and DPM2) or (PIGP and PIGH and PIGQ and PIGA and DPM2 and PIGC) or (PIGC and PIGP and PIGQ and PIGA and PIGH and DPM2) or (PIGP and PIGQ and PIGA and PIGH and DPM2 and PIGC) or (PIGC and PIGP and PIGA and PIGH and PIGQ and DPM2) or (PIGP and PIGA and PIGH and PIGQ and DPM2 and PIGC) or (PIGP and PIGA and PIGH and PIGQ and DPM2 and PIGC) or (PIGC and PIGP and PIGQ and PIGA and PIGH and DPM2) or (PIGC and PIGP and PIGQ and PIGH and PIGA and DPM2) or (PIGC and PIGQ and PIGP and PIGA and PIGH and DPM2) or (PIGC and PIGQ and PIGP and PIGA and PIGH and DPM2) or (PIGP and PIGH and PIGA and PIGQ and DPM2 and PIGC) or (PIGP and PIGA and PIGH and PIGQ and DPM2 and PIGC) or (PIGC and PIGP and PIGH and PIGA and PIGQ and DPM2) or (PIGP and PIGQ and PIGH and PIGA and PIGC and DPM2) or (PIGC and PIGP and PIGQ and PIGH and PIGA and DPM2) or (PIGP and PIGQ and PIGA and PIGH and DPM2 and PIGC) or (PIGC and PIGP and PIGA and PIGH and PIGQ and DPM2) or (PIGP and PIGH and PIGA and PIGQ and PIGC and DPM2) or (PIGC and PIGP and PIGA and PIGH and PIGQ and DPM2) or (PIGC and PIGP and PIGQ and PIGA and PIGH and DPM2) or (PIGC and PIGP and PIGA and PIGH and PIGQ and DPM2) or (PIGC and PIGP and PIGQ and PIGA and PIGH and DPM2) or (PIGC and PIGP and PIGA and PIGQ and PIGH and DPM2) or (PIGP and PIGA and PIGQ and PIGH and DPM2 and PIGC) or (PIGP and PIGQ and PIGA and PIGH and DPM2 and PIGC) or (PIGP and PIGQ and PIGA and PIGH and DPM2 and PIGC) or (PIGP and PIGA and PIGH and PIGQ and PIGC and DPM2) or (PIGC and PIGP and PIGQ and PIGA and PIGH and DPM2) or (PIGP and PIGQ and PIGA and PIGH and DPM2 and PIGC) or (PIGP and PIGA and PIGQ and PIGH and PIGC and DPM2) or (PIGQ and PIGP and PIGA and PIGH and PIGC and DPM2) or (PIGC and PIGQ and PIGP and PIGA and PIGH and DPM2) or (PIGP and PIGA and PIGH and PIGQ and DPM2 and PIGC) or (PIGC and PIGQ and PIGP and PIGA and PIGH and DPM2) or (PIGC and PIGP and PIGQ and PIGA and PIGH and DPM2) or (PIGP and PIGA and PIGQ and PIGH and PIGC and DPM2) or (PIGC and PIGP and PIGQ and PIGA and PIGH and DPM2) or (PIGP and PIGH and PIGQ and PIGA and PIGC and DPM2) or (PIGC and PIGP and PIGQ and PIGA and PIGH and DPM2) or (PIGP and PIGC and PIGQ and PIGA and PIGH and DPM2) or (PIGP and PIGA and PIGH and PIGQ and DPM2 and PIGC) or (PIGP and PIGQ and PIGH and PIGA and PIGC and DPM2) or (PIGP and PIGA and PIGH and PIGQ and DPM2 and PIGC) or (PIGC and PIGP and PIGA and PIGH and PIGQ and DPM2) or (PIGQ and PIGP and PIGA and PIGH and PIGC and DPM2) or (PIGP and PIGQ and PIGA and PIGH and DPM2 and PIGC) or (PIGP and PIGH and PIGA and PIGQ and DPM2 and PIGC) or (PIGQ and PIGP and PIGA and PIGH and DPM2 and PIGC) or (PIGC and PIGP and PIGA and PIGH and PIGQ and DPM2) or (PIGC and PIGP and PIGQ and PIGA and PIGH and DPM2) or (PIGC and PIGP and PIGA and PIGH and PIGQ and DPM2) or (PIGC and PIGP and PIGH and PIGA and PIGQ and DPM2) or (PIGC and PIGP and PIGA and PIGQ and PIGH and DPM2) or (PIGP and PIGQ and PIGH and PIGA and DPM2 and PIGC) or (PIGQ and PIGP and PIGH and PIGA and PIGC and DPM2) or (PIGC and PIGP and PIGA and PIGQ and PIGH and DPM2) or (PIGC and PIGP and PIGQ and PIGH and PIGA and DPM2) or (PIGC and PIGP and PIGA and PIGH and PIGQ and DPM2) or (PIGC and PIGQ and PIGP and PIGA and PIGH and DPM2) or (PIGC and PIGP and PIGQ and PIGA and PIGH and DPM2) or (PIGP and PIGQ and PIGH and PIGA and DPM2 and PIGC) or (PIGC and PIGP and PIGA and PIGQ and PIGH and DPM2)
   Evidence: PMID 10814524, 10907851, 11331941, 11418246, 12655644, 7680492, 8193350, 8407896, 8806613, 9325057, 9463366

51. N-Acetylglucosaminylphosphatidylinositol Deacetylase (ACGPID), EC 3.5.1.89
   H2O + 6-(N-Acetyl-Alpha-D-Glucosaminyl)-1-Phosphatidyl-1D-Myo-Inositol → Acetate + D-Glucosaminylphosphatidylinositol  (cytosol)
   Genes: PIGL
   Evidence: PMID 10085243, 14742432

52. Glucosaminylphosphatidyl Inositol Acetyltransferase (GPIAT)
   D-Glucosaminylphosphatidylinositol + Palmitoyl Coenzyme A (N-C16:0 Coenzyme A) → CoA + Glucosaminyl-Acylphosphatidylinositol  (cytosol)
   Genes: PIGW
   Evidence: PMID 14517336
   Note: EC 2.3.-.- NCD

53. Phospholipase D (RE3273C), EC 3.1.4.4
   H2O + 1-Phosphatidyl-1D-Myo-Inositol ⇌ H+ + Phosphatidate + Myo-Inositol  (cytosol)
   Genes: PLD2
   Evidence: PMID 3135804

54. Phospholipase D (RE3273G), EC 3.1.4.4
   H2O + 1-Phosphatidyl-1D-Myo-Inositol ⇌ H+ + Phosphatidate + Myo-Inositol  (Golgi apparatus)
   Genes: PLD1
   Evidence: PMID 3135804
   Note: IT - changed to 1 h[c]

55. 1-Phosphatidylinositol-4-Phosphate 5-Kinase (RE1441R), EC 2.7.1.68
   ATP + 1-Phosphatidyl-1D-Myo-Inositol → ADP + H+ + 1-Phosphatidyl-1D-Myo-Inositol 5-Phosphate  (endoplasmic reticulum)
   Genes: PIP4K2A or PIP4K2B or PIP4K2C
   Evidence: PMID 10231032, 10358929, 11493657, 9211928

56. Phosphatidylinositol-3,4,5-Trisphosphate 3-Phosphatase (RE1448R), EC 3.1.3.67
   H2O + 1-Phosphatidyl-1D-Myo-Inositol 5-Phosphate ⇌ Orthophosphate + 1-Phosphatidyl-1D-Myo-Inositol  (endoplasmic reticulum)
   Genes: TPTE2
   Evidence: PMID 7556092, 9367831

57. Phospholipase D (RE3273R), EC 3.1.4.4
   H2O + 1-Phosphatidyl-1D-Myo-Inositol ⇌ H+ + Phosphatidate + Myo-Inositol  (endoplasmic reticulum)
   Genes: PLD1
   Evidence: PMID 3135804

58. Phosphatidylinositol 3-Kinase (RE2972R), EC 2.7.1.137
   ATP + 1-Phosphatidyl-1D-Myo-Inositol 5-Phosphate → ADP + H+ + Phosphatidylinositol 4,5-Bisphosphate  (endoplasmic reticulum)
   Genes: PI4KA or PI4KB
   Evidence: PMID 10358929, 11493657, 9043658, 9211928

59. Phosphatidylinositol-3,4-Bisphosphate 4-Phosphatase (RE1447M), EC 3.1.3.66
   H2O + Phosphatidylinositol 4,5-Bisphosphate ⇌ Orthophosphate + 1-Phosphatidyl-1D-Myo-Inositol 5-Phosphate  (mitochondrion)
   Genes: OXSM
   Evidence: PMID 11756679, 7556092, 7567999, 9295334, 9356448

60. 1-Phosphatidylinositol 4-Kinase (RE2972M), EC 2.7.1.67
   ATP + 1-Phosphatidyl-1D-Myo-Inositol 5-Phosphate → H+ + ADP + Phosphatidylinositol 4,5-Bisphosphate  (mitochondrion)
   Genes: PI4KA or PI4KB
   Evidence: PMID 10358929, 11493657, 7961848, 9211928